MNXR183479: [ribosomal protein uS12] (aspartate(89)-C(3))-methylthiotransferase

Reaction: S-adenosyl-L-homocysteine + 5'-deoxyadenosine + [Ribosomal protein uS12]-3-methylthioaspartate + L-methionine = 2 S-adenosyl-L-methionine + Sulfur donor + Protein aspartate
Not balanced or not checked.
Compounds:
- S-adenosyl-L-homocysteine (MNXM1102167; chebi:57856), C14H20N6O5S, charge 0, SMILES NC1=NC=NC2=C1N=CN2[C@@H]1O[C@H](CSCC[C@H]([NH3+])C(=O)[O-])[C@@H](O)[C@H]1O
- 5'-deoxyadenosine (MNXM1103313; chebi:17319), C10H13N5O3, charge 0, SMILES C[C@H]1O[C@@H](N2C=NC3=C2N=CN=C3N)[C@H](O)[C@@H]1O
- [Ribosomal protein uS12]-3-methylthioaspartate (MNXM147896; keggC:C20758), C6H8N2O4S*2, charge 0, SMILES [*]NC(=O)[C@@H](NC([*])=O)C(SC)C(=O)O
- L-methionine (MNXM738804; chebi:57844), C5H11NO2S, charge 0, SMILES CSCC[C@H]([NH3+])C(=O)[O-]
- S-adenosyl-L-methionine (MNXM1363767; chebi:59789), C15H23N6O5S, charge 1, SMILES C[S+](CC[C@H]([NH3+])C(=O)[O-])C[C@H]1O[C@@H](N2C=NC3=C2N=CN=C3N)[C@H](O)[C@@H]1O
- Sulfur donor (MNXM4111; chebi:80867)
- Protein aspartate (MNXM740266; chebi:8562), C5H6N2O4*2, charge 0, SMILES [*]NC(=O)[C@H](CC(=O)O)NC([*])=O
EC numbers: 2.8.4.4 ([ribosomal protein uS12] (aspartate(89)-C(3))-methylthiotransferase)

The same reaction in each source database:
- ModelSEED rxn40398: 2 S-Adenosyl-L-methionine + Peptide L-aspartate + S-donor = S-Adenosyl-homocysteine + L-Methionine + 5'-Deoxyadenosine + [Ribosomal protein S12]-3-methylthioaspartate
